MIR4636 (Homo sapiens): relations recorded in Comparative Toxicogenomics Database

MIR4636 is affected by sodium arsenite [PMID 28972549, 34032870].